superpathway of C28 brassinosteroid biosynthesis (MetaCyc pathway)

76 reactions in ModelSEED biochemistry, ordered through shared intermediates.

1. Campesterol <=> Campest-4-en-3beta-ol
  Delta5-3-ketosteroid isomerase, rxn07271; EC 5.3.3.1; dG'0 0.0 +/- 0.0 kcal/mol (eQuilibrator)
2. NAD + Campest-4-en-3beta-ol <=> NADH + H+ + Campest-4-en-3-one
  3-beta-hydroxysteroid dehydrogenase, rxn07272; dG'0 2.2 +/- 0.4 kcal/mol (eQuilibrator)
3. NADPH + H+ + Campest-4-en-3-one <=> NADP + 5alpha-Campestan-3-one
  Campest-4-en-3-one,NADPH:steroid 5alpha-reductase, rxn07273; EC 1.3.1.-, 1.3.99.-
4. NADPH + O2 + H+ + 5alpha-Campestan-3-one => H2O + NADP + 22alpha-Hydroxy-5alpha-campestan-3-one
  5alpha-Campestan-3-one,NADPH:brassinosteroid C22alpha-hydroxylase, rxn07286; EC 1.14.13.-
5. 22alpha-Hydroxy-5alpha-campestan-3-one => 3-Dehydro-6-deoxoteasterone
  22alpha-hydroxy-5alpha-campestan-3-one,NADPH:oxygen oxidoreductase (C-23-hydroxylating), rxn11687; EC 1.14.13.112
6. 3-Dehydro-6-deoxoteasterone => 2 H+ + (22R,23R)-22,23-Dihydroxy-campest-4-en-3-one
  R07790, rxn15704
7. NADPH + O2 + H+ + Campesterol => H2O + NADP + 22alpha-Hydroxy-campesterol
  Campesterol,NADPH:brassinosteroid C22alpha-hydroxylase, rxn07278; EC 1.14.13.-
8. 22alpha-Hydroxy-campesterol => 2 H+ + 22alpha-Hydroxy-campest-4-en-3-one
  22alpha-Hydroxy-campesterol:3-oxosteroid Delta5-Delta4-isomerase,NAD+ 3-oxidoreductase, rxn07279; dG'0 -11.3 +/- 0.6 kcal/mol (eQuilibrator)
9. NADPH + H+ + 22alpha-Hydroxy-campest-4-en-3-one <=> NADP + 22alpha-Hydroxy-5alpha-campestan-3-one
  22alpha-Hydroxy-campest-4-en-3-one,NADPH:steroid 5alpha-reductase, rxn07280; EC 1.3.1.-, 1.3.99.-
10. NADPH + O2 + H+ + 22alpha-Hydroxy-5alpha-campestan-3-one => H2O + NADP + 3-Dehydro-6-deoxoteasterone
  cytochrome P450 90C1, rxn21400; EC 1.14.13.112
11. NADPH + O2 + 3-Dehydro-6-deoxoteasterone => H2O + NADP + H+ + 3-Dehydroteasterone
  RXN-11535.c, rxn21917
12. NADPH + O2 + H+ + Campestanol => H2O + NADP + 6-Deoxocathasterone
  Campesterol,NADPH:brassinosteroid C22alpha-hydroxylase, rxn07287; EC 1.14.13.-
13. O2 + 2 H+ + 6-Deoxocathasterone => H2O + 6-Deoxoteasterone
  6-Deoxocathasterone:brassinosteroid C23alpha-hydroxylase, rxn07281; EC 1.14.-.-
14. 6-Deoxoteasterone => 2 H+ + 3-Dehydro-6-deoxoteasterone
  6-Deoxoteasterone:brassinosteroid C3-oxidoreductase, rxn07282; EC 1.14.-.-; dG'0 -11.3 +/- 0.6 kcal/mol (eQuilibrator)
15. 3-Dehydro-6-deoxoteasterone + Acceptor <=> (22R,23R)-22,23-Dihydroxy-campest-4-en-3-one + Donor-H2
  unnamed reaction, rxn41025
16. Campestanol => 2 H+ + 5alpha-Campestan-3-one
  R07466, rxn07298; dG'0 -11.3 +/- 0.6 kcal/mol (eQuilibrator)
17. O2 + 5alpha-Campestan-3-one + Reduced flavin <=> H2O + H+ + Flavin + 22alpha-Hydroxy-5alpha-campestan-3-one
  unnamed reaction, rxn45073
18. O2 + 22alpha-Hydroxy-5alpha-campestan-3-one + Reduced flavin <=> H2O + H+ + Flavin + 3-Dehydro-6-deoxoteasterone
  unnamed reaction, rxn40729; EC 1.14.14.147
19. O2 + 3-Dehydro-6-deoxoteasterone + Reduced flavin <=> H2O + H+ + Flavin + 3-dehydro-6-hydroxyteasterone
  unnamed reaction, rxn45961
20. O2 + Reduced flavin + 3-dehydro-6-hydroxyteasterone <=> 2 H2O + H+ + Flavin + 3-Dehydroteasterone
  unnamed reaction, rxn40551
21. 3-epi-6-Deoxocathasterone => 6-Deoxotyphasterol
  3-epi-6-deoxocathasterone,NADPH:oxygen oxidoreductase (C-23-hydroxylating), rxn11688; EC 1.14.13.-, 1.14.13.112
22. O2 + 6-Deoxotyphasterol => H2O + Typhasterol
  6-Deoxotyphasterol:brassinosteroid C6-oxidase, rxn07290; EC 1.14.-.-
23. Typhasterol => 2 H+ + 3-Dehydroteasterone
  R07469, rxn07301; dG'0 -11.3 +/- 0.6 kcal/mol (eQuilibrator)
24. 3-epi-6-Deoxocathasterone => 2 H+ + 22alpha-Hydroxy-5alpha-campestan-3-one
  R07788, rxn15702; dG'0 -11.3 +/- 0.6 kcal/mol (eQuilibrator)
25. NADPH + O2 + H+ + 3-epi-6-Deoxocathasterone => H2O + NADP + 6-Deoxotyphasterol
  RXN-11531.v, rxn21916; EC 1.14.13.-
26. 6-Deoxotyphasterol => 2 H+ + 3-Dehydro-6-deoxoteasterone
  R07473, rxn07305; dG'0 -11.3 +/- 0.6 kcal/mol (eQuilibrator)
27. O2 + Campestanol + Donor-H2 <=> H2O + 6alpha-Hydroxycampestanol + Acceptor
  RXN-713.c, rxn24247; EC 1.14.-.-
28. 6alpha-Hydroxycampestanol => 2 H+ + 6-Oxocampestanol
  R07468, rxn07300; dG'0 -11.3 +/- 0.6 kcal/mol (eQuilibrator)
29. NADPH + O2 + H+ + 6-Oxocampestanol => H2O + NADP + Cathasterone
  6-Oxocampestanol,NADPH:brassinosteroid C22alpha-hydroxylase, rxn07274; EC 1.14.13.-
30. O2 + Cathasterone + Donor-H2 <=> H2O + Teasterone + Acceptor
  RXN-716.c, rxn24250; EC 1.14.-.-
31. Teasterone => 2 H+ + 3-Dehydroteasterone
  Teasterone:brassinosteroid C3-oxidoreductase, rxn07277; EC 1.14.-.-; dG'0 -11.3 +/- 0.6 kcal/mol (eQuilibrator)
32. Campestanol + Acceptor <=> 5alpha-Campestan-3-one + Donor-H2
  unnamed reaction, rxn41340
33. O2 + Campesterol + Reduced flavin <=> H2O + H+ + Flavin + 22alpha-Hydroxy-campesterol
  unnamed reaction, rxn42382
34. NADPH + O2 + H+ + 22alpha-Hydroxy-campesterol => H2O + NADP + (22R,23R)-22,23-Dihydroxycampesterol
  22alpha-hydroxy-campesterol,NADPH:oxygen oxidoreductase (C-23-hydroxylating), rxn15700; EC 1.14.13.-, 1.14.13.112
35. (22R,23R)-22,23-Dihydroxycampesterol => 2 H+ + (22R,23R)-22,23-Dihydroxy-campest-4-en-3-one
  R07789, rxn15703; dG'0 -11.3 +/- 0.6 kcal/mol (eQuilibrator)
36. O2 + 3-epi-6-Deoxocathasterone + Reduced flavin <=> H2O + H+ + Flavin + 6-Deoxotyphasterol
  unnamed reaction, rxn44165
37. O2 + 2 H+ + 6-Deoxotyphasterol => H2O + 6-Deoxocastasterone
  R07474, rxn07306
38. O2 + 2 H+ + 6-Deoxocastasterone => H2O + 6alpha-Hydroxy-castasterone
  6-Deoxocastasterone:brassinosteroid C6-oxidase, rxn07283; EC 1.14.-.-
39. 6alpha-Hydroxy-castasterone => 2 H+ + Castasterone
  R07451, rxn07284; EC 1.14.-.-; dG'0 -11.3 +/- 0.6 kcal/mol (eQuilibrator)
40. NADPH + O2 + H+ + Castasterone => H2O + NADP + Brassinolide
  RXN-720.c, rxn24258; EC 1.14.13.-
41. O2 + Campestanol + Reduced flavin <=> H2O + H+ + Flavin + 6-Deoxocathasterone
  unnamed reaction, rxn47192
42. 6-Deoxocathasterone => 2 H+ + 22alpha-Hydroxy-5alpha-campestan-3-one
  R07472, rxn07304; dG'0 -11.3 +/- 0.6 kcal/mol (eQuilibrator)
43. 3-epi-6-Deoxocathasterone + Acceptor <=> 22alpha-Hydroxy-5alpha-campestan-3-one + Donor-H2
  unnamed reaction, rxn47810; EC 1.1.99.M2
44. NADPH + O2 + H+ + Campest-4-en-3-one => H2O + NADP + 22alpha-Hydroxy-campest-4-en-3-one
  Campest-4-en-3-one,NADPH:brassinosteroid C22alpha-hydroxylase, rxn07285; EC 1.14.13.-
45. NADPH + O2 + H+ + 22alpha-Hydroxy-campest-4-en-3-one => H2O + NADP + (22R,23R)-22,23-Dihydroxy-campest-4-en-3-one
  22alpha-hydroxy-campest-4-en-3-one,NADPH:oxygen oxidoreductase (C-23-hydroxylating), rxn15701; EC 1.14.13.-, 1.14.13.112
46. 7-Oxateasterone <=> 7-Oxatyphasterol
  R08842, rxn15816; dG'0 0.0 +/- 0.0 kcal/mol (eQuilibrator)
47. NADP + O2 + H+ + 6-Deoxoteasterone => H2O + NADPH + Teasterone
  RXN-11536.c, rxn21918
48. NADPH + O2 + H+ + Teasterone => H2O + NADP + 7-Oxateasterone
  RXN-11537.c, rxn21919; EC 1.14.13.-
49. NADPH + O2 + H+ + Typhasterol => H2O + NADP + 7-Oxatyphasterol
  RXN-11538.c, rxn21920; EC 1.14.13.-
50. Campest-4-en-3beta-ol => 2 H+ + Campest-4-en-3-one
  RXN-710.c, rxn24245; EC 1.1.1.145; dG'0 -11.3 +/- 0.6 kcal/mol (eQuilibrator)
51. O2 + Campest-4-en-3-one + Reduced flavin <=> H2O + H+ + Flavin + 22alpha-Hydroxy-campest-4-en-3-one
  unnamed reaction, rxn42242
52. O2 + 22alpha-Hydroxy-campest-4-en-3-one + Reduced flavin <=> H2O + H+ + Flavin + (22R,23R)-22,23-Dihydroxy-campest-4-en-3-one
  unnamed reaction, rxn41650
53. O2 + Typhasterol + Donor-H2 <=> H2O + Castasterone + Acceptor
  RXN-719.c, rxn24256; EC 1.14.-.-
54. O2 + Castasterone + Reduced flavin <=> H2O + H+ + Brassinolide + Flavin
  unnamed reaction, rxn47541
55. O2 + 6alpha-Hydroxy-castasterone + Reduced flavin <=> 2 H2O + H+ + Flavin + Castasterone
  unnamed reaction, rxn40815
56. O2 + Teasterone + Reduced flavin <=> H2O + H+ + Flavin + 7-Oxateasterone
  unnamed reaction, rxn41289
57. O2 + Typhasterol + Reduced flavin <=> H2O + H+ + Flavin + Castasterone
  unnamed reaction, rxn41315
58. O2 + 22alpha-Hydroxy-campesterol + Reduced flavin <=> H2O + H+ + Flavin + (22R,23R)-22,23-Dihydroxycampesterol
  unnamed reaction, rxn41596
59. (22R,23R)-22,23-Dihydroxycampesterol + Acceptor <=> (22R,23R)-22,23-Dihydroxy-campest-4-en-3-one + Donor-H2
  unnamed reaction, rxn42271; EC 1.1.99.M3
60. O2 + 6-Deoxocathasterone + Reduced flavin <=> H2O + H+ + Flavin + 6-Deoxoteasterone
  unnamed reaction, rxn41951
61. O2 + 6-Deoxoteasterone + Reduced flavin <=> H2O + H+ + Flavin + 6-hydroxyteasterone
  unnamed reaction, rxn46923
62. O2 + Reduced flavin + 6-hydroxyteasterone <=> 2 H2O + H+ + Flavin + Teasterone
  unnamed reaction, rxn42217
63. Teasterone + Acceptor <=> 3-Dehydroteasterone + Donor-H2
  unnamed reaction, rxn45726
64. O2 + 6-Deoxotyphasterol + Reduced flavin <=> H2O + H+ + Flavin + 6-hydroxytyphasterol
  unnamed reaction, rxn42240
65. O2 + Reduced flavin + 6-hydroxytyphasterol <=> 2 H2O + H+ + Flavin + Typhasterol
  unnamed reaction, rxn48556
66. Typhasterol + Acceptor <=> 3-Dehydroteasterone + Donor-H2
  unnamed reaction, rxn43139
67. O2 + 6-Oxocampestanol + Reduced flavin <=> H2O + H+ + Flavin + Cathasterone
  unnamed reaction, rxn42484
68. O2 + Cathasterone + Reduced flavin <=> H2O + H+ + Flavin + Teasterone
  unnamed reaction, rxn47763
69. O2 + 6-Deoxocastasterone + Reduced flavin <=> H2O + H+ + Flavin + 6alpha-Hydroxy-castasterone
  unnamed reaction, rxn42548
70. O2 + 6-Deoxotyphasterol + Reduced flavin <=> H2O + H+ + Flavin + 6-Deoxocastasterone
  unnamed reaction, rxn43758
71. 6-Deoxocathasterone + Acceptor <=> 22alpha-Hydroxy-5alpha-campestan-3-one + Donor-H2
  unnamed reaction, rxn43796
72. O2 + Typhasterol + Reduced flavin <=> H2O + H+ + Flavin + 7-Oxatyphasterol
  unnamed reaction, rxn44068
73. 6alpha-Hydroxycampestanol + Acceptor <=> 6-Oxocampestanol + Donor-H2
  unnamed reaction, rxn44301
74. 6-Deoxotyphasterol + Acceptor <=> 3-Dehydro-6-deoxoteasterone + Donor-H2
  unnamed reaction, rxn46427
75. 6-Deoxoteasterone + Acceptor <=> 3-Dehydro-6-deoxoteasterone + Donor-H2
  unnamed reaction, rxn47194
76. 22alpha-Hydroxy-campesterol + Acceptor <=> 22alpha-Hydroxy-campest-4-en-3-one + Donor-H2
  unnamed reaction, rxn47604; EC 1.1.99.M1

Contains: brassinosteroid biosynthesis I; brassinosteroid biosynthesis II